Receptor: HAVCR2
Organism: Homo sapiens
Protein name: Hepatitis A virus cellular receptor 2

Ligands in cell-cell communication lists:
- LGALS9 (Galectin-9): listed by CellChatDB (via LIANA), CellChatDB v2, CellPhoneDB (via LIANA), CellPhoneDB v5, CellTalkDB, Cellinker (via LIANA), ConnectomeDB2025, ICELLNET (via LIANA), ICELLNET v2, LIANA consensus, LRdb, NicheNet v2, OmniPath ligrecextra, connectomeDB2020, iTALK; GALECTIN signalling; secreted signaling; Signaling by Galectin; ligand-receptor; Checkpoint: TIM; secreted ligand; inferred from the human pair; checkpoint; PMID 27192565, 16286920, 22437870, 23967307, 18617884
- HMGB1 (High mobility group protein B1): listed by Cellinker (via LIANA), ConnectomeDB2025, ICELLNET (via LIANA), ICELLNET v2, LIANA consensus, NicheNet v2, connectomeDB2020; Checkpoint: TIM; secreted ligand; inferred from the human pair; PMID 22842346, 27192565
- CEACAM1 (Cell adhesion molecule CEACAM1): listed by ConnectomeDB2025, ICELLNET (via LIANA), ICELLNET v2, LIANA consensus, NicheNet v2, connectomeDB2020; Checkpoint: TIM; plasma membrane ligand; PMID 25363763, 27192565, 26982724